UDP-2-acetamido-2-deoxy-alpha-D-ribo-hex-3-uluronate (cpd31079) in ModelSEED biochemistry

formula C17H20N3O18P2, charge -3, mass 619.0452; SMILES CC(=O)N[C@@H]1C(=O)[C@H](O)[C@@H](C(=O)[O-])O[C@@H]1OP(=O)([O-])OP(=O)([O-])OC[C@H]1O[C@@H](n2ccc(=O)[nH]c2=O)[C@H](O)[C@@H]1O; InChIKey FQYJGWJSECSVLP-AZKAKUJRSA-K

Synonyms: UDP-3-keto-GlcNAcA; UDP-3-keto-alpha-D-GlcNAcA (3-); UDP-GlcNAc(3keto)A; UDP-GlcNAc(3keto)A(3-); UDP-alpha-GlcNAc(3keto)A(3-)

KEGG C20395; MetaCyc CPD-14560; ChEBI 62250

Formed in:
- NAD + UDP-N-acetyl-D-glucosaminouronate <=> NADH + H+ + UDP-2-acetamido-2-deoxy-alpha-D-ribo-hex-3-uluronate (rxn40032, EC 1.1.1.335)
Consumed in:
- L-Glutamate + UDP-2-acetamido-2-deoxy-alpha-D-ribo-hex-3-uluronate <=> 2-Oxoglutarate + UDP-2-acetamido-3-amino-2,3-dideoxy-alpha-D-glucuronate (rxn40033, EC 2.6.1.98)